Candidate Homo sapiens genes, from OCR of the figure and alias matching: MT-TA, KDM8, PEMT, TTC38, NSDHL, RPS6, RPL14, PCNA, ALKBH1, RAD50, GCLC, ACAA1, ACD, SDHA, MT-ND1

Caption: Cellular overview of DEPs and their potential roles in altering the metabolic pathways of S. acuminata under PA repression. The red text indicates upregulated proteins, while blue text indicates downregulated ones. The bold text indicates the proteins whose expression patterns are consistent with their corresponding genes in transcriptomic level, while the underlined text indicates the proteins whose expression patterns are opposite to their corresponding genes in transcriptomic level. For a detailed list of abbreviations, refer to Table S7
Paper: Multiomics Approach Reveals the Inhibitory Effects of Protocatechuic Acid on the Marine Dinoflagellate Scrippsiella acuminata. Xin Zhang, et al. Microorganisms. 2026 Mar;14(3). PMC13028991, F9
Pathway figure: Cellular overview of DEPs and their potential roles in altering the metabolic pathways of S
